Pathway figure: Activation of GA9 by cAMP
Paper: A Gα-dependent pathway that antagonizes multiple chemoattractant responses that regulate directional cell movement. Joseph A. Brzostowski, et al. Genes Dev. 2004 Apr 1;18(7):805-815. PMC387420, F7
Automatic matches of the figure's words to Homo sapiens gene names (unchecked): PIK3CD, PIK3R6, PIK3CA, PIK3CB, PIK3R5, PIK3R4, KRAS, NRAS, PIK3CG, ETFA, GC, PIK3R3, HRAS

Caption: A model for the activation of Gα9 by cAMP. In unstimulated cells, CAR1 is coupled to Gα2βγ and Gα9βγ. Upon ligand binding of CAR1, both heterotrimeric complexes become activated, releasing Gβγ, Gα2-GTP, and Gα9-GTP. Gβγ is suggested to activate a family of Ras proteins, which initiate down-stream effector signaling of the PI3K, GC, and AC pathways (see Kimmel and Parent ,); targets downstream, in turn, are required to regulate actin and myosin II dynamics. Released Gβγ will also induce cAMP-regulated gene expression (e.g., CAR1) during early development by a separate pathway. Current data suggest that Gα2 primarily serves to mediate the release of Gβγ from stimulated CAR1. Gα2-GTP has not been directly linked to any downstream chemoattractant pathway. Because Gα9 functions to negatively regulate multiple pathways activated by Gβγ, we place Gα9 at a signaling junction that is common to the PI3K, GC, and AC pathways, and thus, immediately downstream of CAR1/Gαβγ activation. However, the immediate effectors of Gβγ or of Gα9-GTP have not yet been identified.
